An enzyme class
Reactions measured:
- H2O + 3-Hydroxy-5,9,17-trioxo-4,5:9,10-disecoandrosta-1(10),2-dien-4-oate <-> 2-Hydroxyhexa-2,4-dienoate + 9,17-Dioxo-1,2,3,4,10,19-hexanorandrostan-5-oic acid
- H2O + 8-(2-Chlorophenyl)-2-hydroxy-5-methyl-6-oxo-2,4-octadienoic acid <-> 2-Hydroxyhexa-2,4-dienoate + 3-(2-Chlorophenyl)propionic acid
- 3-Hydroxy-5,9,17-trioxo-4,5:9,10-disecoandrosta-1(10),2-dien-4-oate + HsaD <-> Enzyme-ligand complex

EC 3.7.1.17, 4,5:9,10-diseco-3-hydroxy-5,9,17-trioxoandrosta-1(10),2-diene-4-oate hydrolase (SABIO-RK enzyme)
Class: Hydrolases > Acting on carbon-carbon bonds > In ketonic substances